omega-hydroxyemodin + S-adenosyl-L-methionine = questinol + S-adenosyl-L-homocysteine + 2 H(+)
Rhea reaction RHEA:84819

Participants:
- omega-hydroxyemodin [Citreorosein]: CHEBI:81348; formula C15H10O6, charge 0; SMILES O=C1c2cc(O)cc(O)c2C(=O)c2c(O)cc(CO)cc21
- S-adenosyl-L-methionine [S-adenosyl-L-methionine zwitterion]: CHEBI:59789; formula C15H23N6O5S, charge 1; SMILES C[S+](CC[C@H]([NH3+])C(=O)[O-])C[C@H]1O[C@@H](n2cnc3c(N)ncnc32)[C@H](O)[C@@H]1O
- questinol [questinol(1−)]: CHEBI:234006; formula C16H11O6, charge -1; SMILES COc1cc([O-])cc2c1C(=O)c1c(O)cc(CO)cc1C2=O
- S-adenosyl-L-homocysteine [S-adenosyl-L-homocysteine zwitterion]: CHEBI:57856; formula C14H20N6O5S, charge 0; SMILES Nc1ncnc2c1ncn2[C@@H]1O[C@H](CSCC[C@H]([NH3+])C(=O)[O-])[C@@H](O)[C@H]1O
- 2 x H(+) [hydron]: CHEBI:15378; formula H, charge 1; SMILES [H+]
Reaction SMILES (left to right): O=C1C2=CC(O)=CC(O)=C2C(=O)C2=C1C=C(CO)C=C2O.C[S+](CC[C@H]([NH3+])C(=O)[O-])C[C@H]1O[C@@H](N2C=NC3=C2N=CN=C3N)[C@H](O)[C@@H]1O>>COC1=C2C(=O)C3=C(C=C(CO)C=C3O)C(=O)C2=CC([O-])=C1.NC1=NC=NC2=C1N=CN2[C@@H]1O[C@H](CSCC[C@H]([NH3+])C(=O)[O-])[C@@H](O)[C@H]1O.[H+].[H+]
Status: approved, chemically balanced.

Enzymes curated in Swiss-Prot (1 proteins, 1 organisms):
- Aspergillus terreus (strain NIH 2624 / FGSC A1156): gedA, Class II O-methyltransferase gedA (Q0CCY5; physiological direction left-to-right; experimental; PMID:35475366)

Literature: PMID:35475366
